Galactose metabolism in Salmonella heidelberg (strain SL476)

Class: Carbohydrate metabolism

Member: Galactokinase, gene galK (SeHA_C0901), UniProt B4TC28, EC 2.7.1.6
  alpha-D-galactose + ATP = alpha-D-galactose 1-phosphate + ADP + H(+) [RHEA:13553]
  Location: Cytoplasm
  Function: Catalyzes the transfer of the gamma-phosphate of ATP to D-galactose to form alpha-D-galactose-1-phosphate (Gal-1-P).
  Evidence for the pathway: by sequence model
